Proposed working model of omega-3 PUFAs induced inhibitory effect on inflammation and autoimmunity
Therapeutic Potential of ω-3 Polyunsaturated Fatty Acids in Human Autoimmune Diseases. Xiaoxi Li, et al. Front Immunol. 2019;10:2241. PMC6776881, F1

Proposed working model of ω-3 PUFAs induced inhibitory effect on inflammation and autoimmunity. Elevation of ω-3 PUFAs can stimulate one of its major receptors, GPR120. GPR120 couples to β-arrestin2 and inhibit TAB1-mediated activation of TAK1, providing a mechanism for inhibition of NF-κB related pro-inflammatory signaling pathways in autoimmune disease (, ). ω-3 PUFAs and their metabolites suppress the activation of Th1 cells through inhibiting of mTORC1 (, , ), which in turn activates suppressor of cytokine signaling (SOCS) (). ω-3 PUFAs can inhibit signal transducer and activator of transcription (STAT) 4 which is essential for the development of Th1 cells from naive CD4+ T cells (). In another signaling pathway, ω-3 PUFAs can dictate the differentiation toward Th2 cells by activating 4E-BP1 through dephosphorylation and then stimulate STAT6 ().

Automatic matches of the figure's words to Homo sapiens gene names (unchecked): SOCS3, STAT6, STAT4, GATA3
Automatic matches of the figure's words to Mus musculus gene names (unchecked): Socs3, Stat6, Stat4, Gata3
